MNXR111972: R08427

Reaction: 1-methylpyrrolinium = Cuscohygrine
Not balanced or not checked.

The same reaction in each source database:
- KEGG R08427: 1-Methylpyrrolinium <=> Cuscohygrine
- ModelSEED rxn12077 (R08427): 1-Methylpyrrolinium = Cuskhygrine
